Curated chemical-gene interactions, Comparative Toxicogenomics Database
Organism: Ovis aries

The compound analog results in decreased activity of protein:
- PTGS1 (PMID 16690318)

Compound: Butylated Hydroxytoluene (MeSH D002084)
